3-Methylcrotonyl-CoA Carboxylase Deficiency Type I (SMP0000237, PW000065)

Organism: Homo sapiens
Category: Metabolite Pathway / Disease

Summary
3-Methylcrotonyl-Coenzyme A Carboxylase Deficiency Type I also called 3-MCC Deficiency is a rare inborn error of metabolism (IEM) and is the result of defective pair of genes. More specifically defects in genes MCCC1 and MCCC2 cause 3-MCC Deficiency. 3-MCC has a very important role in protein metabolism in the body. In particular, the said enzyme is pivotal in one of the many steps which constitute the breakdown of leucine. Mutations in the aforementioned genes leads to a reduction in the activity of 3-MCC. As would naturally be expected, this causes the body to be unable to uptake and breakdown leucine properly. Consequently, this leads to the build up of toxic byproducts which are not processed as the breakdown of leucine is left incomplete. If these toxic byproducts manifest themselves in sufficiently high levels they can be very harmful, damaging the brain and nervous system. Symptoms include recurring episodes of vomiting and diarrhea, lethargy, hypotonia, seizures, and coma.

Steps
1. Oxoglutaric acid + L-Leucine => Ketoleucine + L-Glutamic acid; catalysed by Branched-chain-amino-acid aminotransferase, cytosolic (BCAT1); EC 2.6.1.42; in Cytosol
2. 3-Hydroxyisovaleryl-CoA => Water + 3-Methylcrotonyl-CoA; catalysed by Enoyl-CoA hydratase, mitochondrial (ECHS1); EC 4.2.1.17; in Mitochondrion
3. Oxoglutaric acid + L-Valine => α-Ketoisovaleric acid + L-Glutamic acid; catalysed by Branched-chain-amino-acid aminotransferase, cytosolic (BCAT1); EC 2.6.1.42; in Cytosol
4. Oxoglutaric acid + L-Isoleucine => 3-Methyl-2-oxovaleric acid + L-Glutamic acid; catalysed by Branched-chain-amino-acid aminotransferase, cytosolic (BCAT1); EC 2.6.1.42; in Cytosol
5. Oxoglutaric acid + (S)-beta-Aminoisobutyric acid <=> L-Glutamic acid + (S)-Methylmalonic acid semialdehyde; catalysed by 4-aminobutyrate aminotransferase, mitochondrial (ABAT); in Mitochondrion
6. NAD + Water + (S)-Methylmalonic acid semialdehyde + Coenzyme A => Propionyl-CoA + Hydrogen carbonate + NADH; catalysed by Methylmalonate-semialdehyde dehydrogenase [acylating], mitochondrial (ALDH6A1); in Mitochondrion
7. Adenosine triphosphate + 3-Methylcrotonyl-CoA + Hydrogen carbonate => 3-Methylglutaconyl-CoA + Adenosine diphosphate; catalysed by Methylcrotonoyl-CoA carboxylase beta chain, mitochondrial (MCCC2), Methylcrotonoyl-CoA carboxylase subunit alpha, mitochondrial (MCCC1); EC 6.4.1.4; in Cytosol
8. Water + 3-Methylglutaconyl-CoA => 3-Hydroxy-3-methylglutaryl-CoA; catalysed by Methylglutaconyl-CoA hydratase, mitochondrial (AUH); EC 4.2.1.18; in Mitochondrion
9. 3-Hydroxy-3-methylglutaryl-CoA => Acetyl-CoA; catalysed by Hydroxymethylglutaryl-CoA lyase, mitochondrial (HMGCL); EC 4.1.3.4; in Mitochondrion
10. 2 Acetyl-CoA => Acetoacetyl-CoA + Coenzyme A; catalysed by Acetyl-CoA acetyltransferase, mitochondrial (ACAT1); EC 2.3.1.9; in Mitochondrion
11. Acetoacetyl-CoA + Water + Acetyl-CoA => Coenzyme A + 3-Hydroxy-3-methylglutaryl-CoA; catalysed by Hydroxymethylglutaryl-CoA synthase, mitochondrial (HMGCS2); EC 2.3.3.10; in Mitochondrion
12. 3-Hydroxy-3-methylglutaryl-CoA => Acetoacetic acid; catalysed by Hydroxymethylglutaryl-CoA lyase, mitochondrial (HMGCL); EC 4.1.3.4; in Mitochondrial Matrix
13. Adenosine triphosphate + Propionyl-CoA + Hydrogen carbonate => S-Methylmalonyl-CoA + Adenosine diphosphate + Phosphate; catalysed by Propionyl-CoA carboxylase beta chain, mitochondrial (PCCB), Propionyl-CoA carboxylase alpha chain, mitochondrial (PCCA); EC 6.4.1.3; in Mitochondrion
14. S-Methylmalonyl-CoA => R-Methylmalonyl-CoA; in Mitochondrion
15. R-Methylmalonyl-CoA => Succinyl-CoA; in Mitochondrion
16. Succinyl-CoA + Acetoacetic acid => Acetoacetyl-CoA + Succinic acid; catalysed by Succinyl-CoA:3-ketoacid coenzyme A transferase 1, mitochondrial (OXCT1); EC 2.8.3.5; in Mitochondrion
17. Water + (S)-Methylmalonic acid semialdehyde + Oxygen => Methylmalonic acid + Hydrogen peroxide; catalysed by Aldehyde oxidase (AOX1); in Mitochondrion
18. Methylmalonic acid => R-Methylmalonyl-CoA; in Mitochondrion
19. NAD + Water + (S)-Methylmalonic acid semialdehyde => Methylmalonic acid + NADH; catalysed by Aldehyde dehydrogenase, mitochondrial (ALDH2); EC 1.2.1.3; in Mitochondrion
20. 3-Methyl-2-oxovaleric acid + Thiamine pyrophosphate => Carbon dioxide + 2-Methyl-1-hydroxypropyl-ThPP; catalysed by 2-oxoisovalerate dehydrogenase (BCKDHB, BCKDHA); EC 1.2.4.4; in Mitochondrion
21. 2-Methyl-1-hydroxypropyl-ThPP => S-(2-Methylpropionyl)-dihydrolipoamide-E; in Mitochondrial Matrix
22. Coenzyme A + S-(2-Methylpropionyl)-dihydrolipoamide-E => Isobutyryl-CoA + Dihydrolipoamide; catalysed by Lipoamide acyltransferase component of branched-chain alpha-keto acid dehydrogenase complex, mitochondrial (DBT); EC 2.3.1.168; in Mitochondrion
23. Isobutyryl-CoA + electron-transfer flavoprotein => Reduced electron-transfer flavoprotein + Methacrylyl-CoA; catalysed by Short/branched chain specific acyl-CoA dehydrogenase, mitochondrial (ACADSB), Short-chain specific acyl-CoA dehydrogenase, mitochondrial (ACADS), Isobutyryl-CoA dehydrogenase, mitochondrial (ACAD8); EC 1.3.8.1; in Mitochondrion
24. Water + Methacrylyl-CoA => (S)-3-Hydroxyisobutyryl-CoA; catalysed by Enoyl-CoA hydratase, mitochondrial (ECHS1); EC 4.2.1.17; in Mitochondrion
25. Water + (S)-3-Hydroxyisobutyryl-CoA => Coenzyme A + (S)-3-Hydroxyisobutyric acid; catalysed by 3-hydroxyisobutyryl-CoA hydrolase, mitochondrial (HIBCH); EC 3.1.2.4; in Mitochondrion
26. NAD + (S)-3-Hydroxyisobutyric acid => (S)-Methylmalonic acid semialdehyde + Hydrogen Ion + NADH; catalysed by Enoyl-CoA hydratase, mitochondrial (ECHS1), 3-hydroxyisobutyrate dehydrogenase, mitochondrial (HIBADH); EC 1.1.1.31; in Mitochondrion
27. Isobutyryl-CoA + electron-transfer flavoprotein <=> Reduced electron-transfer flavoprotein + Methacrylyl-CoA; catalysed by Medium-chain specific acyl-CoA dehydrogenase, mitochondrial (ACADM); EC 1.3.8.7; in Mitochondrion
28. Dihydrolipoamide [Mitochondrion] + NAD [Mitochondrion] => Lipoamide [Mitochondrion] + NADH [Mitochondrial Matrix] + Hydrogen Ion [Mitochondrion]; catalysed by Dihydrolipoyl dehydrogenase E3 (DLD) in Mitochondrial Matrix; EC 1.8.1.4
29. Lipoamide => S-(2-Methylpropionyl)-dihydrolipoamide-E; catalysed by 2-oxoisovalerate dehydrogenase subunit beta, mitochondrial (BCKDHB), 2-oxoisovalerate dehydrogenase subunit alpha, mitochondrial (BCKDHA); EC 1.2.4.4; in Mitochondrial Matrix
30. Lipoamide + 2-Methyl-1-hydroxypropyl-ThPP => Thiamine pyrophosphate + S-(2-Methylbutanoyl)-dihydrolipoamide; catalysed by 2-oxoisovalerate dehydrogenase subunit beta, mitochondrial (BCKDHB), 2-oxoisovalerate dehydrogenase subunit alpha, mitochondrial (BCKDHA); EC 1.2.4.4; in Cytosol
31. Coenzyme A + S-(2-Methylbutanoyl)-dihydrolipoamide => 2-Methylbutyryl-CoA + Dihydrolipoamide; catalysed by Lipoamide acyltransferase component of branched-chain alpha-keto acid dehydrogenase complex, mitochondrial (DBT); EC 2.3.1.168; in Mitochondrion
32. 2-Methylbutyryl-CoA + electron-transfer flavoprotein => Tiglyl-CoA + Reduced electron-transfer flavoprotein; catalysed by Short/branched chain specific acyl-CoA dehydrogenase, mitochondrial (ACADSB), Short-chain specific acyl-CoA dehydrogenase, mitochondrial (ACADS); EC 1.3.8.1; in Mitochondrion
33. Water + Tiglyl-CoA => 2-Methyl-3-hydroxybutyryl-CoA; catalysed by Enoyl-CoA hydratase, mitochondrial (ECHS1); EC 4.2.1.17; in Mitochondrion
34. NAD + 2-Methyl-3-hydroxybutyryl-CoA <=> 2-Methylacetoacetyl-CoA + NADH; catalysed by 3-hydroxyacyl-CoA dehydrogenase type-2 (HSD17B10); in Mitochondrion
35. Coenzyme A + 2-Methylacetoacetyl-CoA => Propionyl-CoA + Acetyl-CoA; catalysed by 3-ketoacyl-CoA thiolase, mitochondrial (ACAA2); EC 2.3.1.16; in Mitochondrion
36. 2-Methylbutyryl-CoA + electron-transfer flavoprotein <=> Tiglyl-CoA + Reduced electron-transfer flavoprotein; catalysed by Medium-chain specific acyl-CoA dehydrogenase, mitochondrial (ACADM); EC 1.3.8.7; in Mitochondrion
37. α-Ketoisovaleric acid + Thiamine pyrophosphate => Carbon dioxide + 2-Methyl-1-hydroxypropyl-ThPP; catalysed by 2-oxoisovalerate dehydrogenase (BCKDHA, BCKDHB); EC 1.2.4.4; in Cytosol
38. Ketoleucine + Thiamine pyrophosphate => Carbon dioxide + 3-Methyl-1-hydroxybutyl-ThPP; catalysed by 2-oxoisovalerate dehydrogenase (BCKDHB, BCKDHA); EC 1.2.4.4; in Mitochondrion
39. 3-Methyl-1-hydroxybutyl-ThPP + 2-Methyl-1-hydroxypropyl-ThPP => Thiamine pyrophosphate; catalysed by 2-oxoisovalerate dehydrogenase subunit alpha, mitochondrial (BCKDHA), 2-oxoisovalerate dehydrogenase subunit beta, mitochondrial (BCKDHB); EC 1.2.4.4; in Mitochondrial Matrix
40. 3-Methyl-1-hydroxybutyl-ThPP + Lipoamide => S-(3-Methylbutanoyl)-dihydrolipoamide-E; catalysed by 2-oxoisovalerate dehydrogenase subunit alpha, mitochondrial (BCKDHA), 2-oxoisovalerate dehydrogenase subunit beta, mitochondrial (BCKDHB); EC 1.2.4.4; in Mitochondrial Matrix
41. S-(3-Methylbutanoyl)-dihydrolipoamide-E + Coenzyme A => Isovaleryl-CoA + Dihydrolipoamide; catalysed by Lipoamide acyltransferase component of branched-chain alpha-keto acid dehydrogenase complex, mitochondrial (DBT); EC 2.3.1.168; in Mitochondrion
42. electron-transfer flavoprotein + Isovaleryl-CoA => Reduced electron-transfer flavoprotein + 3-Methylcrotonyl-CoA; catalysed by Isovaleryl-CoA dehydrogenase, mitochondrial (IVD); EC 1.3.8.4; in Mitochondrion
43. electron-transfer flavoprotein + Isovaleryl-CoA <=> Reduced electron-transfer flavoprotein + 3-Methylcrotonyl-CoA; catalysed by Medium-chain specific acyl-CoA dehydrogenase, mitochondrial (ACADM); EC 1.3.8.7; in Mitochondrion

Linked pathways
Pyrimidine Metabolism (SMP0000046) via (S)-beta-Aminoisobutyric acid; Citric Acid Cycle (SMP0000057) via Acetyl-CoA, Succinyl-CoA; Propanoate Metabolism (SMP0000016) via Propionyl-CoA

Proteins
3-hydroxyisobutyrate dehydrogenase, mitochondrial (HIBADH, P31937); Enoyl-CoA hydratase, mitochondrial (ECHS1, P30084); Isovaleryl-CoA dehydrogenase, mitochondrial (IVD, P26440); Medium-chain specific acyl-CoA dehydrogenase, mitochondrial (ACADM, P11310); Short-chain specific acyl-CoA dehydrogenase, mitochondrial (ACADS, P16219); Aldehyde oxidase (AOX1, Q06278); 3-hydroxyacyl-CoA dehydrogenase type-2 (HSD17B10, Q99714); Short/branched chain specific acyl-CoA dehydrogenase, mitochondrial (ACADSB, P45954); Methylmalonate-semialdehyde dehydrogenase [acylating], mitochondrial (ALDH6A1, Q02252); Dihydrolipoyl dehydrogenase, mitochondrial (DLD, P09622); Aldehyde dehydrogenase, mitochondrial (ALDH2, P05091); Hydroxymethylglutaryl-CoA lyase, mitochondrial (HMGCL, P35914); Branched-chain-amino-acid aminotransferase, cytosolic (BCAT1, P54687); 2-oxoisovalerate dehydrogenase subunit alpha, mitochondrial (BCKDHA, P12694); 2-oxoisovalerate dehydrogenase subunit beta, mitochondrial (BCKDHB, P21953); 3-ketoacyl-CoA thiolase, mitochondrial (ACAA2, P42765); Hydroxymethylglutaryl-CoA synthase, mitochondrial (HMGCS2, P54868); Acetyl-CoA acetyltransferase, mitochondrial (ACAT1, P24752); Methylcrotonoyl-CoA carboxylase subunit alpha, mitochondrial (MCCC1, Q96RQ3); Methylcrotonoyl-CoA carboxylase beta chain, mitochondrial (MCCC2, Q9HCC0); 4-aminobutyrate aminotransferase, mitochondrial (ABAT, P80404); Propionyl-CoA carboxylase alpha chain, mitochondrial (PCCA, P05165); Propionyl-CoA carboxylase beta chain, mitochondrial (PCCB, P05166); Succinyl-CoA:3-ketoacid coenzyme A transferase 1, mitochondrial (OXCT1, P55809); 3-hydroxyisobutyryl-CoA hydrolase, mitochondrial (HIBCH, Q6NVY1); Isobutyryl-CoA dehydrogenase, mitochondrial (ACAD8, Q9UKU7); Methylglutaconyl-CoA hydratase, mitochondrial (AUH, Q13825); Lipoamide acyltransferase component of branched-chain alpha-keto acid dehydrogenase complex, mitochondrial (DBT, P11182)

Metabolites
(S)-3-Hydroxyisobutyric acid; (S)-3-Hydroxyisobutyryl-CoA; (S)-Methylmalonic acid semialdehyde; (S)-beta-Aminoisobutyric acid; 2-Methyl-1-hydroxypropyl-ThPP; 2-Methyl-3-hydroxybutyryl-CoA; 2-Methylacetoacetyl-CoA; 2-Methylbutyryl-CoA; 3-Hydroxy-3-methylglutaryl-CoA; 3-Hydroxyisovaleryl-CoA; 3-Methyl-1-hydroxybutyl-ThPP; 3-Methyl-2-oxovaleric acid; 3-Methylcrotonyl-CoA; 3-Methylglutaconyl-CoA; Acetoacetic acid; Acetoacetyl-CoA; Acetyl-CoA; Adenosine diphosphate; Adenosine triphosphate; Carbon dioxide; Coenzyme A; Dihydrolipoamide; Hydrogen Ion; Hydrogen carbonate; Hydrogen peroxide; Isobutyryl-CoA; Isovaleryl-CoA; Ketoleucine; L-Glutamic acid; L-Isoleucine; L-Leucine; L-Valine; Lipoamide; Methacrylyl-CoA; Methylmalonic acid; NAD; NADH; Oxoglutaric acid; Oxygen; Phosphate; Propionyl-CoA; R-Methylmalonyl-CoA; Reduced electron-transfer flavoprotein; S-(2-Methylbutanoyl)-dihydrolipoamide; S-(2-Methylpropionyl)-dihydrolipoamide-E; S-(3-Methylbutanoyl)-dihydrolipoamide-E; S-Methylmalonyl-CoA; Succinic acid; Succinyl-CoA; Thiamine pyrophosphate; Tiglyl-CoA; Water; electron-transfer flavoprotein; α-Ketoisovaleric acid

References
PMID 15868465, PMID 15359379, PMID 11181649, PMID 21104317, PMID 22326532, PMID 2365818, PMID 8651316, PMID 21844576, PMID 1420356, PMID 14702039, PMID 8406489, PMID 3693355, PMID 3278312, PMID 8617516